Ligand: PVRIG
Organism: Homo sapiens
Protein name: Transmembrane protein PVRIG

Receptors in cell-cell communication lists:
1. NECTIN2 (Nectin-2): listed by ConnectomeDB2025; most lists have ligand and receptor the other way round; PMID 30659054